Phospholipid metabolism in Geotalea uraniireducens (strain Rf4) (Geobacter uraniireducens)

Class: Lipid metabolism

Member: Phosphate acyltransferase, gene plsX (Gura_1874), UniProt A5GF59, EC 2.3.1.274
  a fatty acyl-[ACP] + phosphate = an acyl phosphate + holo-[ACP] [RHEA:42292]
  Location: Cytoplasm
  Evidence for the pathway: by sequence model
